dibenz(c,h)acridine
Homo sapiens, Comparative Toxicogenomics Database, MeSH C460375

Dibenz(c,h)acridine metabolite results in increased expression of protein:
- GADD45A, H2AX (PMID 31051210)

Interactions in context:
- dibenz(c,h)acridine inhibits the reaction [Androgens results in increased activity of AR protein] (PMID 28377212)

Effects on cell and tissue processes:
- dibenz(c,h)acridine metabolite results in increased micronucleus organization, in Lymphocytes, Cell Line (PMID 31051210)
- dibenz(c,h)acridine results in increased positive regulation of cell death, in Bone and Bones, Mesenchymal Stem Cells, Cell Line, Tumor (PMID 28377212)
